Organism: Cupriavidus taiwanensis
Source: RegPrecise 3
Regulator type: Transcription factor
Size: 1 genes in 1 operons
Method: comparative genomics reconstruction; positions are relative to the first gene's start codon

Regulated operons:
Operon PF02627
  Site: ATTGGTCTA-(15)-ATTGGCAGT-(4)-GGGGCCAAT at -142 (score 12.6)
  PF02627 (RALTA_A0958): 4-carboxymuconolactone decarboxylase domain/alkylhydroperoxidase AhpD family core domain protein

Regulon: H16_A0963 regulon
Regulator family: GntR/MocR
Regulator locus tag: RALTA_A0957
Regulog: H16_A0963 - Ralstonia
